Amine oxidase [flavin-containing] B (gene MAOB, UniProt P56560, BMDBP00885)

Organism: Bos taurus
Type: enzyme
EC: 1.4.3.21, 1.4.3.4
General function: Amino acid transport and metabolism
Specific function: Catalyzes the oxidative deamination of biogenic and xenobiotic amines and has important functions in the metabolism of neuroactive and vasoactive amines in the central nervous system and peripheral tissues. MAOB preferentially degrades benzylamine and phenylethylamine (By similarity).

Associated metabolites
FAD